Reaction: S-Adenosyl-L-methionine + N-Acetyl-S-all-trans-geranylgeranyl-L-cysteine <-> S-Adenosyl-L-homocysteine + N-Acetyl-S-all-trans-geranylgeranyl-L-cysteine methyl ester (SABIO-RK)
MetaNetX Reaction: MNXR131144

Arabidopsis thaliana: protein-S-isoprenylcysteine O-methyltransferase (EC 2.1.1.100), ICMTB (Q93W54). Source: Prenylcysteine alpha-carboxyl methyltransferase expression and function in Arabidopsis thaliana (PMID 12472689).
  - N-Acetyl-S-all-trans-geranylgeranyl-L-cysteine + S-Adenosyl-L-methionine => N-Acetyl-S-all-trans-geranylgeranyl-L-cysteine methyl ester + S-Adenosyl-L-homocysteine; tissue seedling; rate law Michaelis-Menten; recombinant; pH 7, 30 °C; Km(N-Acetyl-S-all-trans-geranylgeranyl-L-cysteine) 3e-06 ± 1e-06 M, concentration(N-Acetyl-S-all-trans-geranylgeranyl-L-cysteine) 0 to 2e-05 M, concentration(S-Adenosyl-L-homocysteine) 2.4e-05 M, Vmax 4.933e-09 ± 1.667e-09 mol s^-1 g^-1, concentration(unknown compound) 1.2 mg/ml
Arabidopsis thaliana: protein-S-isoprenylcysteine O-methyltransferase (EC 2.1.1.100), ICMTA (Q9FMW9). Source: Prenylcysteine alpha-carboxyl methyltransferase expression and function in Arabidopsis thaliana (PMID 12472689).
  - S-Adenosyl-L-methionine + N-Acetyl-S-all-trans-geranylgeranyl-L-cysteine => N-Acetyl-S-all-trans-geranylgeranyl-L-cysteine methyl ester + S-Adenosyl-L-homocysteine; tissue seedling; rate law Michaelis-Menten; recombinant; pH 7, 30 °C; concentration(N-Acetyl-S-all-trans-geranylgeranyl-L-cysteine) 0 to 0.0001 M, Vmax 6.167e-11 ± 1e-11 mol s^-1 g^-1, concentration(unknown compound) 1.2 mg/ml, concentration(S-Adenosyl-L-homocysteine) 2.4e-05 M, Km(N-Acetyl-S-all-trans-geranylgeranyl-L-cysteine) 1.37e-05 ± 4.1e-06 M
Bos taurus: protein-S-isoprenylcysteine O-methyltransferase (EC 2.1.1.100).
  - N-Acetyl-S-all-trans-geranylgeranyl-L-cysteine + S-Adenosyl-L-methionine => S-Adenosyl-L-homocysteine + N-Acetyl-S-all-trans-geranylgeranyl-L-cysteine methyl ester; rate law Competitive inhibition; pH 7.4, 37 °C; concentration(S-Adenosyl-L-methionine) 1e-05 M, Ki(N-Acetyl-S-trans,trans-farnesyl-L-cysteine) 2.26e-05 ± 4.2e-06 M, concentration(N-Acetyl-S-all-trans-geranylgeranyl-L-cysteine) 0 to 0.0005 M, concentration(N-Acetyl-S-trans,trans-farnesyl-L-cysteine) 0 to 0.0001 M, concentration(unknown compound) 0.5 mg/ml
Bos taurus: protein-S-isoprenylcysteine O-methyltransferase (EC 2.1.1.100). Source: Prenylated protein methyltransferases do not distinguish between farnesylated and geranylgeranylated substrates (PMID 1622400).
  - S-Adenosyl-L-methionine + N-Acetyl-S-all-trans-geranylgeranyl-L-cysteine => S-Adenosyl-L-homocysteine + N-Acetyl-S-all-trans-geranylgeranyl-L-cysteine methyl ester; tissue retinal rod; rate law Michaelis-Menten; pH 7.4, 37 °C; concentration(S-Adenosyl-L-methionine) 1e-05 M, Km(N-Acetyl-S-all-trans-geranylgeranyl-L-cysteine) 2.19e-05 ± 8e-07 M, concentration(unknown compound) 0.5 mg/ml, Vmax 3.2e-10 ± 3.333e-12 mol s^-1 g^-1, concentration(N-Acetyl-S-all-trans-geranylgeranyl-L-cysteine) 0 to 0.0005 M
  - N-Acetyl-S-all-trans-geranylgeranyl-L-cysteine + S-Adenosyl-L-methionine => N-Acetyl-S-all-trans-geranylgeranyl-L-cysteine methyl ester + S-Adenosyl-L-homocysteine; tissue retinal rod; rate law Michaelis-Menten; pH 7.4, 37 °C; concentration(N-Acetyl-S-all-trans-geranylgeranyl-L-cysteine) 0.0002 M, Vmax 4.433e-10 ± 1.167e-11 mol s^-1 g^-1, Km(S-Adenosyl-L-methionine) 1.9e-06 ± 2e-07 M, concentration(S-Adenosyl-L-methionine) 0 to 1.5e-05 M, concentration(unknown compound) 0.5 mg/ml
Homo sapiens: protein-S-isoprenylcysteine O-methyltransferase (EC 2.1.1.100), ICMT (O60725). Source: Characterization of a plasma membrane-associated prenylcysteine-directed alpha carboxyl methyltransferase in human neutrophils (PMID 8288614).
  - N-Acetyl-S-all-trans-geranylgeranyl-L-cysteine + S-Adenosyl-L-methionine => N-Acetyl-S-all-trans-geranylgeranyl-L-cysteine methyl ester + S-Adenosyl-L-homocysteine; tissue neutrophil; rate law Michaelis-Menten; pH 8, 37 °C; Vmax 3.683e-10 ± 8.667e-11 mol s^-1 g^-1, concentration(N-Acetyl-S-all-trans-geranylgeranyl-L-cysteine) 5e-07 to 5e-05 M, Km(N-Acetyl-S-all-trans-geranylgeranyl-L-cysteine) 1.4e-06 ± 6e-07 M, concentration(S-Adenosyl-L-methionine) 1.5e-05 M
Nicotiana tabacum: protein-S-isoprenylcysteine O-methyltransferase (EC 2.1.1.100). Source: Prenylcysteine alpha-carboxyl methyltransferase in suspension-cultured tobacco cells (PMID 9733531).
  - S-Adenosyl-L-methionine + N-Acetyl-S-all-trans-geranylgeranyl-L-cysteine => S-Adenosyl-L-homocysteine + N-Acetyl-S-all-trans-geranylgeranyl-L-cysteine methyl ester; tissue cell suspension culture; rate law Michaelis-Menten; pH 7, 30 °C; Vmax 4.5e-11 mol s^-1 g^-1, concentration(S-Adenosyl-L-methionine) 2.4e-05 M, concentration(unknown compound) 2 mg/ml, Km(N-Acetyl-S-all-trans-geranylgeranyl-L-cysteine) 2.1e-05 M, concentration(N-Acetyl-S-all-trans-geranylgeranyl-L-cysteine) 0 to 0.0002 M